DYN2 (SGD:S000002832)
GO-CAM causal activity model. Organism: Saccharomyces cerevisiae S288C.

Annotated activities:
- DYN2 acts in nuclear pore complex assembly [PMID 17546040]
- DYN2 acts in establishment of mitotic spindle localization [PMID 22213798]
- DYN2 acts in nuclear migration along microtubule [PMID 22213798]
Other statements:
- DYN2 (contributes to plus-end-directed microtubule motor activity) [PMID 23761070]
- DYN2 (located in cytoplasmic microtubule) [PMID 21633107]
- DYN2 (located in nuclear periphery) [PMID 26928762]
- DYN2 (part of cytoplasmic dynein complex) [PMID 21633107]
- DYN2 (part of peroxisomal importomer complex) [PMID 22375831]